Ubiquitin carboxyl-terminal hydrolase 46 (gene USP46, UniProt P62068, HMDBP10121, locus 4q12); also called Deubiquitinating enzyme 46, Ubiquitin thiolesterase 46, Ubiquitin-specific-processing protease 46

Organism: Homo sapiens
Type: enzyme
EC: 3.4.19.12
Location: Cytoplasmic
General function: Involved in ubiquitin thiolesterase activity
Specific function: Deubiquitinating enzyme that plays a role in behavior, possibly by regulating GABA action. May act by mediating the deubiquitination of GAD1/GAD67. Has almost no deubiquitinating activity by itself and requires the interaction with WDR48 to have a high activity. Not involved in deubiquitination of monoubiquitinated FANCD2
Domains: UCH (PF00443)

Associated metabolites
Water

Gene Ontology
Function: ubiquitin thiolesterase activity; thiolester hydrolase activity; hydrolase activity; catalytic activity; hydrolase activity, acting on ester bonds
Process: metabolic process; catabolic process; macromolecule catabolic process; cellular macromolecule catabolic process; modification-dependent macromolecule catabolic process; modification-dependent protein catabolic process; ubiquitin-dependent protein catabolic process

References
PMID 14702039, PMID 15489334, PMID 14715245, PMID 19075014